FBXL6 (F-box and leucine-rich repeat protein 6)
Signalling relations curated in SPIKE. Organism: Homo sapiens.

- Upstream: MYC activates (+) FBXL6 by transcription regulation. MYC putative target genes [Zeller 2006, PMID 17093053]
- Interacts with: SKP1 (IP) [PMID 15070733]